Temporal regulation of apoptosis in SeV-infected cells by PI3K
Phosphatidylinositol 3-Kinase Signaling Delays Sendai Virus-Induced Apoptosis by Preventing XIAP Degradation  . Christine L. White, et al. J Virol. 2011 May;85(10):5224-5227. PMC3126159, Fig. 4

A model of temporal regulation of apoptosis in SeV-infected cells by PI3K. Virus infection uses the RIG-I pathway to activate cyt c release by IRF-3/Bax translocation to mitochondria. XIAP degradation is also induced by the RIG-I pathway but blocked by a virus-activated PI3K/Akt pathway in the early phase of virus infection. Prevention of XIAP degradation blocked caspase 9 activation in the APAF-1/cyt c apoptosome complex.

Possible Homo sapiens genes, matched automatically to the figure's text: RIGI, IRF3, TBK1, BAX, APAF1, XIAP
